MNXR167451: tetracycline polyketide synthase

Reaction: malonamoyl-[OxyC ACP] (MNXM1090555) + 8 malonyl-CoA (MNXM1106093) = 18-carbamoyl-3,5,7,9,11,13,15,17-octaoxooctadecanoyl-[OxyC ACP] (MNXM1090556) + 8 CO2 (MNXM13) + 8 CoA (MNXM727276)
Not balanced or not checked.
Compounds:
- malonamoyl-[OxyC ACP] (MNXM1090555; rheaG:12748)
- malonyl-CoA (MNXM1106093; chebi:57384), C24H33N7O19P3S, charge -5, SMILES CC(C)(COP(=O)([O-])OP(=O)([O-])OC[C@H]1O[C@@H](N2C=NC3=C2N=CN=C3N)[C@H](O)[C@@H]1OP(=O)([O-])[O-])[C@@H](O)C(=O)NCCC(=O)NCCSC(=O)CC(=O)[O-]
- 18-carbamoyl-3,5,7,9,11,13,15,17-octaoxooctadecanoyl-[OxyC ACP] (MNXM1090556; rheaG:12749)
- CO2 (MNXM13; chebi:16526), CO2, charge 0, SMILES O=C=O
- CoA (MNXM727276; chebi:57287), C21H32N7O16P3S, charge -4, SMILES CC(C)(COP(=O)([O-])OP(=O)([O-])OC[C@H]1O[C@@H](N2C=NC3=C2N=CN=C3N)[C@H](O)[C@@H]1OP(=O)([O-])[O-])[C@@H](O)C(=O)NCCC(=O)NCCS
EC numbers: 2.3.1.260 (tetracycline polyketide synthase)

The same reaction in each source database:
- Rhea 38367: malonamoyl-[OxyC ACP] + 8 malonyl-CoA + 8 H(+) = 18-carbamoyl-3,5,7,9,11,13,15,17-octaoxooctadecanoyl-[OxyC ACP] + 8 CO2 + 8 CoA
